A KEGG ortholog group

Pathways
Glycosaminoglycan biosynthesis - heparan sulfate / heparin (map00534)

Diseases
Neurofacioskeletal syndrome with or without renal agenesis (H02744)

Functional classification
KEGG Orthology (KO) > Brite Hierarchies > Protein families: metabolism > Glycosyltransferases
Glycosyltransferases > Unclassified > Sulfotransferases

This ortholog is heparan sulfate 2-O-sulfotransferase HS2ST1.
KEGG ortholog K02513
Symbol: HS2ST1
EC: 2.8.2.-

Genes in model organisms
Homo sapiens (human): HS2ST1
Mus musculus (house mouse): Hs2st1
Drosophila melanogaster (fruit fly): Hs2st
Caenorhabditis elegans (nematode): hst-2
Rattus norvegicus (rat): Hs2st1
Danio rerio (zebrafish): hs2st1b, hs2st1a

Cross-references
GO: 0004394

References
Bullock SL et al. Renal agenesis in mice homozygous for a gene trap mutation in the gene encoding heparan sulfate 2-sulfotransferase. Genes Dev 12:1894-906 (1998) PMID:9637690
